MNXR107295: ent-copalyl-diphosphate lyase

Reaction: ent-copalyl diphosphate (MNXM720) = (2E,6E,10E)-geranylgeranyl diphosphate (MNXM728266)
Mass and charge balanced.
Compounds:
- ent-copalyl diphosphate (MNXM720; chebi:58553), C20H33O7P2, charge -3, SMILES C=C1CC[C@@H]2C(C)(C)CCC[C@@]2(C)[C@@H]1CC/C(C)=C/COP(=O)([O-])OP(=O)([O-])[O-]
- (2E,6E,10E)-geranylgeranyl diphosphate (MNXM728266; chebi:58756), C20H33O7P2, charge -3, SMILES CC(C)=CCC/C(C)=C/CC/C(C)=C/CC/C(C)=C/COP(=O)([O-])OP(=O)([O-])[O-]
EC numbers: 5.5.1.13 (ent-copalyl diphosphate synthase)

The same reaction in each source database:
- KEGG R02068 (ent-copalyl-diphosphate lyase): Geranylgeranyl diphosphate <=> ent-Copalyl diphosphate
- MetaCyc 5.5.1.13-RXN: geranylgeranyl diphosphate => (-)-ent-copalyl diphosphate
- Rhea 14841: (2E,6E,10E)-geranylgeranyl diphosphate = ent-copalyl diphosphate
- ModelSEED rxn01490 (ent-Copalyl-diphosphate lyase; R02068; ent-CDP synthase; ent-copalyl diphosphate synthase; ent-copalyl-diphosphate lyase (decyclizing); ent-kaurene synthase A; ent-kaurene synthetase A): Geranylgeranyl diphosphate = Copalyl diphosphate
- ModelSEED rxn18989 (ent-copalyl-diphosphate lyase (decyclizing); 5.5.1.13-RXN.d; ent-CDP synthase; ent-Copalyl-diphosphate lyase; ent-copalyl diphosphate synthase; ent-kaurene synthase A; ent-kaurene synthetase A): Geranylgeranyl diphosphate = Copalyl diphosphate
